# Ganglioside GD1a(NeuAc/NeuGc)(d20:0)

SwissLipids class SLM:000758410.
Synonyms: N-acetyl-alpha-neuraminosyl-(2->3)-beta-D-galactosyl-(1->3)-N-acetyl-beta-D-galactosaminyl-(1->4)-[alpha-N-glycoloylneuraminosyl-(2->3)]-beta-D-galactosyl-(1->4)-beta-D-glucosyl-(1<->1')-ceramide(d20:0)(2-)
Parent class: N-acetyl-alpha-neuraminosyl-(2->3)-beta-D-galactosyl-(1->3)-N-acetyl-beta-D-galactosaminyl-(1->4)-[alpha-N-glycoloylneuraminosyl-(2->3)]-beta-D-galactosyl-(1->4)-beta-D-glucosyl-(11')-ceramide(2-)
Formula: C69H117N4O40R
SMILES: [C@@]1(O[C@H]2[C@H]([C@H](O[C@H]([C@@H]2O)O[C@@H]3[C@H](O[C@@H](OC[C@@H]([C@@H](CCCCCCCCCCCCCCCCC)O)NC(=O)*)[C@@H]([C@H]3O)O)CO)CO)O[C@H]4[C@@H]([C@H]([C@@H](O)[C@H](O4)CO)O[C@@H]5O[C@@H]([C@@H]([C@@H]([C@H]5O)O[C@]6(O[C@]([C@@H]([C@H](C6)O)NC(C)=O)([C@@H]([C@@H](CO)O)O)[H])C([O-])=O)O)CO)NC(C)=O)(O[C@]([C@H](NC(=O)CO)[C@H](C1)O)([C@@H]([C@H](O)CO)O)[H])C([O-])=O
ChEBI: CHEBI:142034
Lipid structures in the class: 85